Model for JAK pathway activity in embryogenesis
Drosophila unpaired encodes a secreted protein that activates the JAK signaling pathway. Douglas A. Harrison, et al. Genes Dev. 1998 Oct 15;12(20):3252-3263. PMC317220, F7

Model for JAK pathway activity in embryogenesis. We propose that Upd is the ligand for stimulation of the JAK pathway in early embryonic development. Upd protein is produced in a restricted set of embryonic cells, in which it is glycosylated and secreted, and diffusion is restricted by association with the ECM. Through binding of Upd to a yet unidentified receptor, the Hop JAK is stimulated, resulting in phosphorylation of Stat92E. Ultimately, transcription of specific pair–rule genes, such as eve, is activated (see text for details).

Possible Drosophila melanogaster genes, matched automatically to the figure's text: eve, rec, hop
